# anxa5b, annexin A5b (Danio rerio)

Lipid-related gene in the LIPID MAPS Proteome Database (LMP011604). Gene ID 337132. UniProt Q803A1.

Synonyms: anx; anx5; ANX V; anxa5; cb989; wu:fa98f06; wu:fj10f10
Similarity: Belongs to the annexin family.
Similarity: Contains 4 annexin repeats.
Similarity: Contains annexin repeats.
GO function: calcium-dependent phospholipid binding (IEA); calcium ion binding (IEA)
GO process: negative regulation of coagulation (IEA)
Domains: Annexin; Annexin repeat, conserved site; AnnexinV; Annexin_repeat; Annexins_V